C-C motif chemokine 1
KEGG ortholog K05514
Symbol: CCL1

Pathways:
Cytokine-cytokine receptor interaction (map04060)
Viral protein interaction with cytokine and cytokine receptor (map04061)
Chemokine signaling pathway (map04062)

Functional classification:
KEGG Orthology (KO) > Brite Hierarchies > Protein families: signaling and cellular processes > Cytokines and neuropeptides
Cytokines and neuropeptides > Cytokines > Chemokines

Genes in model organisms:
Homo sapiens (human): 101060271, CCL26, CCL1, CCL14, CCL16, CCL17, CCL18, CCL22, CCL24
Mus musculus (house mouse): Ccl1
Rattus norvegicus (rat): Ccl1

References:
Miller MD et al. A novel polypeptide secreted by activated human T lymphocytes. J Immunol 143:2907-16 (1989) PMID:2809212
